Reaction: alpha-D-GalpNAc-(1->3)-[alpha-L-Fucp-(1->2)]-D-Galp + an alcohol = an N-acetyl-alpha-D-galactosaminyl-(1->3)-[alpha-L-fucosyl-(1->2)]-beta-D-galactosyl derivative + H2O
Not balanced or not checked.
Compounds:
- alpha-D-GalpNAc-(1->3)-[alpha-L-Fucp-(1->2)]-D-Galp (MNXM41124; chebi:35930), C20H35NO15, charge 0, SMILES CC(=O)N[C@H]1[C@@H](O[C@H]2[C@@H](O)[C@@H](CO)OC(O)[C@@H]2O[C@@H]2O[C@@H](C)[C@@H](O)[C@@H](O)[C@@H]2O)O[C@H](CO)[C@H](O)[C@@H]1O
- an alcohol (MNXM730846; metacycM:Alcohols), H4O*, charge 0, SMILES [H]O[*]([H])([H])[H]
- an N-acetyl-alpha-D-galactosaminyl-(1->3)-[alpha-L-fucosyl-(1->2)]-beta-D-galactosyl derivative (MNXM7402; chebi:140559), C20H34NO15*, charge 0, SMILES [*]O[C@@H]1O[C@H](CO)[C@H](O)[C@H](O[C@H]2O[C@H](CO)[C@H](O)[C@H](O)[C@H]2NC(C)=O)[C@H]1O[C@@H]1O[C@@H](C)[C@@H](O)[C@@H](O)[C@@H]1O
- H2O (WATER; mnx:WATER), H2O, charge 0, SMILES [H]O[H]

The same reaction in each source database:
- MetaCyc: an A antigen + H2O => N-acetyl-alpha-D-galactosaminyl-(1,3)-[alpha-L-fucosyl-(1,2)]-D-galactose + an alcohol

Names: blood-group-substance endo-1,4-beta-galactosidase
EC numbers: 3.2.1.102 (blood-group-substance endo-1,4-beta-galactosidase)
Source identifiers: MetaCyc 3.2.1.102-RXN
MetaNetX MNXR115316
